MNXR145211: L-histidine:tRNA(His) ligase (AMP-forming)

Reaction: L-histidine + ATP + a tRNAHis = diphosphate + AMP + L-Histidyl-tRNA(His)
Not balanced or not checked.
Compounds:
- L-histidine (MNXM1107769; chebi:57595), C6H9N3O2, charge 0, SMILES [NH3+][C@@H](CC1=CNC=N1)C(=O)[O-]
- ATP (MNXM3; chebi:30616), C10H12N5O13P3, charge -4, SMILES NC1=NC=NC2=C1N=CN2[C@@H]1O[C@H](COP(=O)([O-])OP(=O)([O-])OP(=O)([O-])[O-])[C@@H](O)[C@H]1O
- a tRNAHis (MNXM90878; metacycM:HIS-tRNAs), C28H34N11O21P3*, charge -3, SMILES [*]OP(=O)([O-])OC[C@H]1O[C@@H](N2C=CC(N)=NC2=O)[C@H](O)[C@@H]1OP(=O)([O-])OC[C@H]1O[C@@H](N2C=CC(N)=NC2=O)[C@H](O)[C@@H]1OP(=O)([O-])OC[C@H]1O[C@@H](N2C=NC3=C(N)N=CN=C32)[C@H](O)[C@@H]1O
- diphosphate (MNXM11; chebi:33019), HO7P2, charge -3, SMILES [H]OP(=O)([O-])OP(=O)([O-])[O-]
- AMP (MNXM728294; chebi:456215), C10H12N5O7P, charge -2, SMILES NC1=NC=NC2=C1N=CN2[C@@H]1O[C@H](COP(=O)([O-])[O-])[C@@H](O)[C@H]1O
- L-Histidyl-tRNA(His) (MNXM741218; keggC:C02988), C21H32N3O17P2*3, charge 0, SMILES [*][C@@H]1O[C@H](COP(=O)(O)O[C@H]2[C@@H](O)[C@H]([*])O[C@@H]2COP(=O)(O)O[C@H]2[C@@H](O)[C@H]([*])O[C@@H]2CO)[C@@H](OC(=O)[C@@H](N)CC2=CNC=N2)[C@H]1O
EC numbers: 6.1.1.21 (histidine--tRNA ligase)

The same reaction in each source database:
- KEGG R03655 (L-histidine:tRNA(His) ligase (AMP-forming)): ATP + L-Histidine + tRNA(His) <=> AMP + Diphosphate + L-Histidyl-tRNA(His)
